Jam2 (junction adhesion molecule 2)
Mus musculus, PhosphoSitePlus regulatory sites

Protein type: Cell adhesion; Membrane protein, integral
UniProt: Q9JI59

Modified sites with a known effect (1):
- S280 phosphorylation: FQKGSPAsKVTTMSE | function: intracellular localization | note: S280A mutant localized at cell-cell contacts | PMID 12953056
